Ortholog: leptin
KEGG ortholog K05424
Symbol: LEP

Pathways
  Cytokine-cytokine receptor interaction (map04060)
  Neuroactive ligand-receptor interaction (map04080)
  Hormone signaling (map04081)
  AMPK signaling pathway (map04152)
  JAK-STAT signaling pathway (map04630)
  map04900 (map04900)
  Adipocytokine signaling pathway (map04920)
  Non-alcoholic fatty liver disease (map04932)

Diseases
  Leptin deficiency (H02059)

Functional classification
  KEGG Orthology (KO) > Brite Hierarchies > Protein families: signaling and cellular processes > Cytokines and neuropeptides
  Cytokines and neuropeptides > Neuropeptides > Unclassified

Genes in model organisms
  Homo sapiens (human): LEP
  Mus musculus (house mouse): Lep
  Rattus norvegicus (rat): Lep
  Danio rerio (zebrafish): lepa, lepb

References
  Koerner A et al. Adipocytokines: leptin--the classical, resistin--the controversical, adiponectin--the promising, and more to come. Best Pract Res Clin Endocrinol Metab 19:525-46 (2005) doi:10.1016/j.beem.2005.07.008
  Chehab FF et al. Correction of the sterility defect in homozygous obese female mice by treatment with the human recombinant leptin. Nat Genet 12:318-20 (1996) PMID:8589726
